Pathway figure: The HO in the present case
Paper: Heterotopic ossification in lymph node metastasis after rectal cancer resection: a case report and literature review. Hideki Nagano, et al. World J Surg Oncol. 2021;19:2. PMC7778818, F5
Text mining of the figure suggests these Homo sapiens genes: BMP2, GLI2, SMAD2, SMAD3, RUNX2

Caption: A schematic representation of the HO in the present case. Although the primary tumor did not produce BMP-2 nor show HO, the metastasized tumor cells acquired the ability to express BMP-2 and TGF-β1. TGF-β1 stimulated the expression of BMP-2 and Gli2, and Gli2 stimulated the expression of BMP-2. BMP-2 induced the production of bone material, such as osteonectin or osteocalcin. BMP-2 and TGF-β1 were secreted outside the tumor cells and transformed fibroblasts and, probably, pluripotent stem cells into osteocytes. In addition, Gli2 stimulated the Smad pathway in the nucleus and induced bone formation through the RUNX2 pathway. Chemotherapy might contribute to Gli2 overexpression by activating the Hedgehog pathway. These findings provide evidence that HO can occur independently, without the transformation of pluripotent stem cells into osteoblast-like cells, and that the present case resulted from osteogenesis via the EMT. In contrast, most previously reported cases resulted from the metaplasia of stromal cells into osteoblasts
